TBS1 regulon
Saccharomyces cerevisiae S288c, YEASTRACT+

Systematic name: YBR150C
Product: Tbs1p
Targets: 102 genes: 0 with DNA binding evidence, 102 with expression evidence, 0 with both
Sign: positive means that the factor raises the gene's expression

Microarray analysis - WT vs TF Deletion (indirect evidence; Reimand 2010, PMID 20385592). Strain BY4741; S288C; R1158. Condition: Standard YPD conditions Dataset ewxtracted from The Longhorn Array Database (LAD). Transcription factor gene deletion. Genes negatively regulated (62):
PHO5, AIM4, YCR102C, SNF3, YDR209C, CPP2, YDR222W, PHM6, MNN1, HSP12, AGA2, JAC1, FMP48, QCR9, SPL2, ARO9, POG1, HOS4, AIM19, DAL1, CYC1, CWP2, CWP1, MSN4, PTR2,
EMA19, TFS1, YLR184W, YLR279W, CDA1, COX8, CAR2, YLR460C, YML089C, YML084W, YML083C, ATP18, HUG1, MSS1, RCH1, GAT2, ICY1, COX7, YGP1, YNL134C, POR1, PHM7, RRT8, LDS2, MSE1,
YOR008C-A, TIR4, YOR024W, YOR072W, IRC13, TPO4, SET6, PPT2, POC4, GRS2, SCS22, STU1

Microarray analysis - WT vs TF Deletion (indirect evidence; Reimand 2010, PMID 20385592). Strain BY4741; S288C; R1158. Condition: Standard YPD conditions Dataset ewxtracted from The Longhorn Array Database (LAD). Transcription factor gene deletion. Genes positively regulated (40):
YCR050C, KIN1, RAD23, SMB1, GCG1, TMT1, YFR056C, IRC7, CRP1, RPN10, YIL067C, REE1, ASF1, YJR128W, JEN1, RPT1, OAC1, TFA1, IZH3, YLR108C, ACF2, ILV5, ATR1, CTK3, FET4,
PFS2, YNL195C, RHO5, FRE7, MCH4, ARG1, HIR2, CPA1, YPL264C, BBP1, TRM44, SWI1, TIP1, LYS20, LYS21
